Core elements of the human EGFR–MAPK pathway
The influence of subclonal resistance mutations on targeted cancer therapy. Michael W. Schmitt, et al. Nat Rev Clin Oncol. ;13(6):335-347. PMC4838548, F2

Core elements of the human EGFR–MAPK pathway. The schematic representation shows the EGFR receptor tyrosine kinase and the MAPK signalling cascade activated downstream of this receptor. The current FDA-approved molecularly targeted agents with indications that are determined by a companion molecular diagnostic assay are shown at their main point of activity. The presence of particular mutations assessed using the companion diagnostic tests can determine whether the patient is eligible or ineligible for therapy, depending on the setting. RAS mutations, for example, rule out the use of EGFR monoclonal antibodies in patients with colorectal cancer. By contrast, the presence of activating mutations in EGFR (such as deletions in exon 19 or the single-nucleotide polymorphisms that result in the Leu858Arg mutation) indicate eligibility of patients with non-small-cell lung cancer for treatment with small-molecule TKIs of EGFR. Similarly, activating Val600 mutations in BRAF confer sensitivity, rather than resistance to BRAF and/or MEK inhibitors. Abbreviations: EGFR, epidermal growth factor receptor; TKIs, tyrosine-kinase inhibitors.
